Irf8: innate immunity interactions
Curated in InnateDB. Organism: Mus musculus.

Irf8 physically associates with Ciita promoter (physical association; Ciita DNA). chromatin immunoprecipitation assay, mast cell, bone marrow, PMID 21321116
Irf8 physically associates with Ctla4 gene (physical association; Ctla4 DNA). electrophoretic mobility supershift assay, epithelial cell, embryonic kidney cell line, PMID 22983707